Pathway figure: Transcriptomes reveal the genetic mechanisms underlying ionic regulatory adaptations to salt in the crab-eating frog
Paper: Transcriptomes reveal the genetic mechanisms underlying ionic regulatory adaptations to salt in the crab-eating frog. Yong Shao, et al. Sci Rep. 2015;5:17551. PMC4664912, Figure 6
Text mining of the figure suggests these Homo sapiens genes: AGT, PREP, ANPEP, CTSA, ALB, SEA, AVP, NR3C2, PIK3CG, EHHADH, AVPR2, SCNN1G, ATP6V1G3, ATP6V1F

Caption: Red italics denote candidate positively selected genes, blue italics indicate significantly up-regulated genes and green italics genes experiencing positive selection and increased expression. (1) AVPR2, expressed mainly in kidney tubules, primarily serves to respond to the pituitary hormone arginine vasopressin (AVP) to maintain water homeostasis; production of ALB can facilitate blood plasma volume expansion, which serves to regulate blood pressure. (2) AGT, PREP, ANPEP and CTSA play roles in the renin-angiotenin system pathway; NR3C2, PIK3CG, PDPK1 and SCNN1G associate with aldosterone-regulated sodium reabsorption pathway. (3) EHHADH provides energy for tubule reabsorption through the oxidation of fatty acids in the proximal tubule; ATP6V1G3 and ATP6V1F are v-type-H+ ATPases and they participate in Na+ uptake as energizers.
